Phosphosphingolipids

SwissLipids class SLM:000399815.
Abbreviation: Phospho-SL
Parent class: Sphingolipids
ChEBI: CHEBI:35786
Subclasses: Ceramide phosphoinositol; Ceramide phosphomannosylinositol; Ins-1-P-6-Man-1-2-Ins-1-P-Cer; Sphingomyelin; 1-phosphosphingoid base; Ceramide phosphate; Ceramide phosphoethanolamine